Fatty acid activation in an organism that the file does not name
Subsystem of Published model iPP668, a genome-scale metabolic model of an organism that the file does not name. It holds 4 reactions.
The model file names no subsystems; reactions are grouped by the subsystem or pathway that their identifiers have in BiGG, VMH, KEGG or MetaCyc, so a group may be only a fragment of its pathway.

- atp + coa + hdca ⇌ amp + pmtcoa + ppi in the cytoplasm. Fatty acid  CoA ligase  hexadecanoate (EC 6.2.1.3), no gene assigned.
- atp + coa + hdcea ⇌ amp + hdcoa + ppi in the cytoplasm. Fatty acid  CoA ligase  hexadecenoate, no gene assigned.
- atp + coa + ocdca ⇌ amp + ppi + stcoa in the cytoplasm. Fatty acid  CoA ligase  octadecanoate (EC 6.2.1.3), no gene assigned.
- atp + coa + ocdcea ⇌ amp + odecoa + ppi in the cytoplasm. Fatty acid  CoA ligase  octadecenoate, no gene assigned.